Pathway figure: Crosstalk in TNFR1 signaling
Paper: TNFR1 Signaling Kinetics: Spatiotemporal Control of Three Phases of IKK activation by Posttranslational Modification. Lauren M. Workman, et al. Cell Signal. ;25(8):10.1016/j.cellsig.2013.04.005. PMC3824607, F3
Possible Homo sapiens genes, matched automatically to the figure's text: RFK, TRADD, NOXO1, FADD, GADD45B, XIAP, TRAF2, NOX1

Caption: Crosstalk in TNFR1 signaling. Ligation of TNFR1 leads to activation of the pro-inflammatory NF-κB and JNK, and pro-apoptotic caspase-8 and ROS pathways. However, in normal cells, NF-κB target gene products suppress pro-apoptotic pathways. For instance, cIAP1/2 and cFLIP inhibit caspase-8 activation, XIAP and GADD45β suppress prolonged JNK activation, and FHC and Mn-SOD inhibit ROS accumulation. Therefore, unless NF-κB pathway is blocked, TNFα is insufficient to induce cell death.
